Reaction catalysed:
- (R)-mandelate + NAD(+) = phenylglyoxylate + NADH + H(+)
Rhea reactions: (R)-mandelate + NAD(+) = phenylglyoxylate + NADH + H(+) (RHEA:43112)

Swiss-Prot proteins (1 in 1 organisms):
- Enterococcus faecium (strain ATCC BAA-472 / TX0016 / DO): HMPREF0351_10295 (Q3Y316)

This is EC 1.1.1.379, (R)-mandelate dehydrogenase.
Other names: D-mandelate dehydrogenase
Class: Oxidoreductases (EC 1.-.-.-) > Acting on the CH-OH group of donors (EC 1.1.-.-) > With NAD(+) or NADP(+) as acceptor (EC 1.1.1.-)
Comments:
- The enzyme, found in bacteria and fungi, can also accept a number of substituted mandelate derivatives, such as 3-hydroxymandelate, 4-hydroxymandelate, 2-methoxymandelate, 4-hydroxy-3-methoxymandelate and 3-hydroxy-4-methoxymandelate.
- The enzyme has no activity with (S)-mandelate (cf. EC 1.1.99.31).
- The enzyme transfers the pro-R hydrogen from NADH.
